MNXR171511: reaction in the MetaNetX namespace

Reaction: (6S)-5-formyl-5,6,7,8-tetrahydrofolate (MNXM1091982) [side 1] + 5-amino-1-(5-phospho-beta-D-ribosyl)imidazole-4-carboxamide (MNXM1103365) [side 2] = (6S)-5-formyl-5,6,7,8-tetrahydrofolate (MNXM1091982) [side 2] + 5-amino-1-(5-phospho-beta-D-ribosyl)imidazole-4-carboxamide (MNXM1103365) [side 1]
Mass and charge balanced. Transport between compartments.
Compounds:
- (6S)-5-formyl-5,6,7,8-tetrahydrofolate (MNXM1091982; chebi:57457), C20H21N7O7, charge -2, SMILES NC1=NC2=C(C(=O)N1)N(C=O)[C@@H](CNC1=CC=C(C(=O)N[C@@H](CCC(=O)[O-])C(=O)[O-])C=C1)CN2
- 5-amino-1-(5-phospho-beta-D-ribosyl)imidazole-4-carboxamide (MNXM1103365; chebi:58475), C9H13N4O8P, charge -2, SMILES NC(=O)C1=C(N)N([C@@H]2O[C@H](COP(=O)([O-])[O-])[C@@H](O)[C@H]2O)C=N1

The same reaction in each source database:
- Rhea 60472: (6S)-5-formyl-5,6,7,8-tetrahydrofolate(out) + 5-amino-1-(5-phospho-beta-D-ribosyl)imidazole-4-carboxamide(in) = (6S)-5-formyl-5,6,7,8-tetrahydrofolate(in) + 5-amino-1-(5-phospho-beta-D-ribosyl)imidazole-4-carboxamide(out)
